Infantile hypotonia with psychomotor retardation and characteristic facies
KEGG disease H01922
Category: Congenital malformation

Infantile hypotonia with psychomotor retardation and characteristic facies (IHPRF) is an autosomal-recessive syndrome characterized by subtle facial dysmorphism, variable degrees of hypotonia, speech impairment, chronic constipation, and intellectual disability. It is caused by mutations in the cation channel NALCN and UNC80. NALCN has a role in basal sodium ion leak conductance in neurons, essential for neuronal function. UNC80 bridges between UNC79 and NALCN. Recently, pathogenic biallelic variants in TBC1-domain-containing kinase (TBCK) were also identified.

Genes
* (IHPRF1) NALCN (sodium leak channel, non-selective)
* (IHPRF2) UNC80 (unc-80 subunit of NALCN channel complex)
* (IHPRF3) TBCK (TBC1 domain containing kinase)
* (IHPMR) CCDC174 (coiled-coil domain containing 174)

Classification
* Human diseases in ICD-11 classification > 20 Developmental anomalies > LD90  Conditions with disorders of intellectual development as a relevant clinical feature

Comment
* IHPMR is an abbreviation for Infantile hypotonia with psychomotor retardation.

Cross-references
* ICD-11: LD90.Y
* MeSH: D009123
* OMIM: 615419 616801 616900 616816

References
* Al-Sayed MD et al. Mutations in NALCN cause an autosomal-recessive syndrome with severe hypotonia, speech impairment, and cognitive delay. Am J Hum Genet 93:721-6 (2013) PMID:24075186 [IHPRF1]
* Perez Y et al. UNC80 mutation causes a syndrome of hypotonia, severe intellectual disability, dyskinesia and dysmorphism, similar to that caused by mutations in its interacting cation channel NALCN. J Med Genet 53:397-402 (2016) PMID:26545877 [IHPRF2]
* Bhoj EJ et al. Mutations in TBCK, Encoding TBC1-Domain-Containing Kinase, Lead to a Recognizable Syndrome of Intellectual Disability and Hypotonia. Am J Hum Genet 98:782-8 (2016) PMID:27040691 [IHPRF3]
* Volodarsky M et al. CDC174, a novel component of the exon junction complex whose mutation underlies a syndrome of hypotonia and psychomotor developmental delay. Hum Mol Genet 24:6485-91 (2015) PMID:26358778 [IHPMR]
